Valine, leucine and isoleucine biosynthesis in an organism that the file does not name
Subsystem of OptFlux repository model iRsp1095, a genome-scale metabolic model of an organism that the file does not name. It holds 22 reactions.

reaction | equation | compartment | EC | gene rule | PMID
RXN1094: dihydroxy-acid dehydratase | 6-Phospho-D-gluconate -> 2-Dehydro-3-deoxy-6-phospho-D-gluconate + H2O | cytosol | - | - | -
RXN1047: dihydroxy-acid dehydratase | (R)-2,3-Dihydroxy-3-methylpentanoate <-> (S)-3-Methyl-2-oxopentanoicacid + H2O | cytosol | - | - | -
RXN1041: branched-chain amino acid aminotransferase | 2-Oxoglutarate + L-Isoleucine <-> (S)-3-Methyl-2-oxopentanoicacid + L-Glutamate | cytosol | - | - | -
RXN1043: branched-chain amino acid aminotransferase | 2-Oxoglutarate + L-Valine <-> 3-Methyl-2-oxobutanoicacid + L-Glutamate | cytosol | - | - | -
RXN1042: branched-chain amino acid aminotransferase | 2-Oxoglutarate + L-Leucine <-> 4-Methyl-2-oxopentanoate + L-Glutamate | cytosol | - | - | -
RXN1046: dihydroxy-acid dehydratase | (R)-2,3-Dihydroxy-3-methylbutanoate <-> 3-Methyl-2-oxobutanoicacid + H2O | cytosol | - | - | -
RXN1045: 3-isopropylmalate dehydrogenase | H + (2S)-2-Isopropyl-3-oxosuccinate + NADH <-> (2R,3S)-3-Isopropylmalate + NAD | cytosol | - | - | -
RXN1030: isopropylmalate isomerase | (2R,3S)-3-Isopropylmalate <-> H2O + 2-Isopropylmaleate | cytosol | - | - | -
RXN1029: isopropylmalate isomerase | (2S)-2-Isopropylmalate <-> H2O + 2-Isopropylmaleate | cytosol | - | - | -
RXN1044: 3-isopropylmalate dehydrogenase | 2-Oxobutanoate + NADH + CO2 <-> NAD + D-erythro-3-Methylmalate | cytosol | - | - | -
RXN1032: isopropylmalate isomerase | D-erythro-3-Methylmalate <-> H2O + 2-Methylmaleate | cytosol | - | - | -
RXN1031: isopropylmalate isomerase | (R)-2-Methylmalate <-> H2O + 2-Methylmaleate | cytosol | - | - | -
RXN1039: ketol-acid reductoisomerase | (R)-2,3-Dihydroxy-3-methylpentanoate + NADP <-> (R)-3-Hydroxy-3-methyl-2-oxopentanoate + H + NADPH | cytosol | - | - | -
RXN1038: ketol-acid reductoisomerase | (S)-2-Aceto-2-hydroxybutanoate <-> (R)-3-Hydroxy-3-methyl-2-oxopentanoate | cytosol | - | - | -
RXN1037: ketol-acid reductoisomerase | (R)-2,3-Dihydroxy-3-methylbutanoate + NADP <-> (S)-2-Acetolactate + H + NADPH | cytosol | - | - | -
RXN1034: acetolactate synthase | (S)-2-Acetolactate + CO2 <-> H + 2 Pyruvate | cytosol | - | - | -
RXN1035: acetolactate synthase | 2-Oxobutanoate + H + Pyruvate -> (S)-2-Aceto-2-hydroxybutanoate + CO2 | cytosol | - | - | -
RXN1033: acetolactate synthase | CO2 + 2-Acetolactate <-> H + 2 Pyruvate | cytosol | - | - | -
RXN1036: ketol-acid reductoisomerase | H + NADPH + 2-Acetolactate <-> 2,3-Dihydroxy-3-methylbutanoate + NADP | cytosol | - | - | -
RXN1040: dihydroxy-acid dehydratase | 2,3-Dihydroxy-3-methylbutanoate -> 3-Methyl-2-oxobutanoicacid + H2O | cytosol | - | - | -
RXN0868: hydroxymethylglutaryl-CoA lyase | (S)-3-Hydroxy-3-methylglutaryl-CoA <-> H + Acetoacetate + Acetyl-CoA | cytosol | - | - | -
RXN1404 | H2O + (S)-3-Hydroxyisobutyryl-CoA -> (S)-3-Hydroxyisobutyrate + 2 H + CoA | cytosol | - | - | -